Curated chemical-gene interactions, Comparative Toxicogenomics Database
Organism: Rattus norvegicus

The compound results in increased phosphorylation of protein:
- Myl9, Ppp1r12a, Ppp1r14a (PMID 18986333)

The compound results in increased expression of protein modified form:
- Rhoa (PMID 18986333)

Interactions in context:
- the compound inhibits the reaction [Asbestos, Crocidolite results in increased expression of FOS mRNA] (PMID 9242432)
- the compound inhibits the reaction [Lead results in increased expression of FOS mRNA] (PMID 10693946)
- the compound inhibits the reaction [Tetradecanoylphorbol Acetate results in increased expression of FOS mRNA] (PMID 9242432)
- the compound inhibits the reaction [N-(piperidin-1-yl)-1-(2,4-dichlorophenyl)-1,4-dihydro-6-methylindeno(1,2-c)pyrazole-3-carboxamide results in increased expression of HTR2A mRNA] (PMID 22791651)
- the compound inhibits the reaction [Asbestos, Crocidolite results in increased expression of JUN mRNA] (PMID 9242432)
- the compound inhibits the reaction [Tetradecanoylphorbol Acetate results in increased expression of JUN mRNA] (PMID 9242432)
- 2-methyl-1-((4-methyl-5-isoquinolinyl)sulfonyl)homopiperazine inhibits the reaction [the compound results in increased phosphorylation of MYL9 protein] (PMID 18986333)
- 2-methyl-1-((4-methyl-5-isoquinolinyl)sulfonyl)homopiperazine inhibits the reaction [the compound results in increased phosphorylation of PPP1R14A protein] (PMID 18986333)
- Ro 31-8220 inhibits the reaction [the compound results in increased phosphorylation of PPP1R14A protein] (PMID 18986333)
- the compound results in decreased expression of and affects the localization of PRKCA protein (PMID 9242432)
- Ro 31-8220 inhibits the reaction [the compound results in increased expression of RHOA protein modified form] (PMID 18986333)
- the compound promotes the reaction [Capsaicin results in increased secretion of TAC1 protein] (PMID 14499429)
- Pregabalin inhibits the reaction [the compound promotes the reaction [Capsaicin results in increased secretion of TAC1 protein]] (PMID 14499429)
- [alpha-Linolenic Acid co-treated with the compound] results in increased activity of TRPV1 protein (PMID 17038422)
- [Arachidonic Acid co-treated with the compound] results in increased activity of TRPV1 protein (PMID 17038422)
- capsazepine inhibits the reaction [[Docosahexaenoic Acids co-treated with the compound] results in increased activity of TRPV1 protein modified form] (PMID 17038422)
- capsazepine inhibits the reaction [[Eicosapentaenoic Acid co-treated with the compound] results in increased activity of TRPV1 protein modified form] (PMID 17038422)
- [Docosahexaenoic Acids co-treated with the compound] results in increased activity of TRPV1 protein modified form (PMID 17038422)
- [Eicosapentaenoic Acid co-treated with the compound] results in increased activity of TRPV1 protein modified form (PMID 17038422)
- Linolenic Acids promotes the reaction [[Docosahexaenoic Acids co-treated with the compound] results in increased activity of TRPV1 protein modified form] (PMID 17038422)

Effects on cell and tissue processes:
- the compound inhibits the reaction [Lithium inhibits the reaction [Pilocarpine results in decreased chemical synaptic transmission]], in Hippocampus (PMID 2175856)
- bisindolylmaleimide I inhibits the reaction [the compound results in increased vasoconstriction], in Aorta, Muscle, Smooth, Vascular (PMID 16987344)
- the compound results in increased vasoconstriction, in Aorta, Muscle, Smooth, Vascular (PMID 16987344)
- Propofol inhibits the reaction [the compound results in increased vasoconstriction], in Aorta, Muscle, Smooth, Vascular (PMID 16987344)

Compound: Phorbol 12,13-Dibutyrate (MeSH D015240)
